Compound: Kinobscurinone
KEGG compound C12391
Also called: 4,9-Dihydroxy-2-methyl-11H-benzo[b]fluorene-5,10,11-trione

Properties
* Formula: C18H10O5
* Exact mass: 306.0528
* Mol weight: 306.27

Reactions
* Dehydrorabelomycin <=> Kinobscurinone (R06671)
* Kinobscurinone <=> Stealthin C (R06672)

Pathways
* Biosynthesis of type II polyketide products (map01057)

Classification
* Lipids > PK  Polyketides > PK08 Angucyclines

Cross-references
* PubChem: 582781
* ChEBI: 31752
* J-GLOBAL: J767.637I
